Mepivacaine Action Pathway
Source: PathBank, through Pathway Commons. Organism: Homo sapiens.
Pathway Commons derived these pairs by rule from the database's reactions. Any PMIDs belong to those reactions, and may not test the pair.

Relations between its molecules:
- Each of ABCC8, KCND2, KCNE2, KCNH2, KCNIP2 catalyses a step that precedes the step catalysed by ATP1A1, ATP1A2, ATP1A3, ATP1A4, ATP1B1, ATP1B2, ATP1B3, FXYD2 [PMID 2430951, 2477373, 2559024, 2838329, 8798450, 8918259 and 64 more].
- ALG10B catalyses a step that precedes the step catalysed by ATP1A1, ATP1A2, ATP1A3, ATP1A4, ATP1B1, ATP1B2, ATP1B3, FXYD2.
- Each of ATP1A1, ATP1A2, ATP1A3, ATP1A4, ATP1B1, ATP1B2, ATP1B3, FXYD2 catalyses a step that precedes the step catalysed by CHRNA4, CHRNB2, SCN10A, SCN1B, SCN5A [PMID 1309946, 1325650, 2430951, 2477373, 2559024, 2838329 and 51 more]; SNTA1, SNTB1, SNTB2.
- Each of CHRNA4, CHRNB2 catalyses a step that precedes the step catalysed by ATP1A1, ATP1A2, ATP1A3, ATP1A4, ATP1B1, ATP1B2, ATP1B3, FXYD2 [PMID 1309946, 1325650, 2430951, 2477373, 2559024, 2838329 and 51 more].
- Each of ABCC8, KCND2, KCNE2, KCNH2, KCNIP2 controls transport of the chemical potassium(1+) [PMID 9023774, 9230439, 9452476, 9831708, 10025409, 10219239 and 51 more].
- ALG10B controls transport of the chemical potassium(1+).
- Each of CACNA1A, CACNB1, GRIN1, GRIN2A, ORAI1 controls transport of the chemical calcium(2+) [PMID 1309948, 2457808, 2844759, 5961668, 6218823, 8107964 and 49 more].
- Each of CACNA1C, CACNA2D2 controls transport of the chemical calcium(2+) [PMID 1309948, 2457808, 2844759, 5961668, 6218823, 7641683 and 63 more].
- Each of CACNA1G, CACNA1H, GRIN3A, KCNQ2, KCNQ3, KCNQ4, KCNQ5 controls transport of the chemical calcium(2+).
- Each of CHRNA4, CHRNB2 controls transport of the chemical sodium(1+) [PMID 1309946, 1325650, 7720699, 8626462, 8987816, 9037075 and 38 more]; potassium(1+); calcium(2+) [PMID 1309948, 2457808, 2844759, 5961668, 6218823, 8107964 and 49 more].
- Each of SCN10A, SCN1B, SCN5A controls transport of the chemical sodium(1+) [PMID 1309946, 1325650, 7720699, 8626462, 8987816, 9037075 and 38 more].
- Each of SNTA1, SNTB1, SNTB2 controls transport of the chemical sodium(1+).
- Found in complexes with one another: ATP1A1, ATP1A2, ATP1A3, ATP1A4, ATP1B1, ATP1B2, ATP1B3, FXYD2 [PMID 14681455, 18075585, 19542013, 21228272, 25772291, 35803952 and 1 more].
- Found in complexes with one another: CACNA1A, CACNA2D2, CACNB1.
- Found in complexes with one another: GRIN1, GRIN2A, GRIN3A [PMID 14681455, 18184566, 19793963, 22246434, 24386575, 25556790 and 1 more].
- Found in complexes with one another: CHRNA4, CHRNB2 [PMID 12202488].
- Found in complexes with one another: KCND2, KCNIP2 [PMID 11747815, 14681455].
- Found in complexes with one another: SCN10A, SCN1B.

Genes (36): ABCC8, ALG10B, ATP1A1, ATP1A2, ATP1A3, ATP1A4, ATP1B1, ATP1B2, ATP1B3, CACNA1A, CACNA1C, CACNA1G, CACNA1H, CACNA2D2, CACNB1, CHRNA4, CHRNB2, FXYD2, GRIN1, GRIN2A, GRIN3A, KCND2, KCNE2, KCNH2, KCNIP2, KCNQ2, KCNQ3, KCNQ4, KCNQ5, ORAI1, SCN10A, SCN1B, SCN5A, SNTA1, SNTB1, SNTB2
Small molecules (3): calcium(2+); potassium(1+); sodium(1+)